Curated chemical-gene interactions, Comparative Toxicogenomics Database
Organism: Mus musculus

Effects on cell and tissue processes:
- the compound analog inhibits the reaction [Acetylcysteine inhibits the reaction [Toluene results in decreased memory]] (PMID 29935984)
- the compound analog inhibits the reaction [Acetylcysteine inhibits the reaction [Toluene results in decreased social behavior]] (PMID 29935984)

Compound: 4-carboxyphenylglycine (MeSH C079693)
